Pathway figure: Working model of Girdin for migration and angiogenesis in PaCa cells
Paper: Girdin regulates both migration and angiogenesis in pancreatic cancer cell lines. Yuichi Hayashi, et al. Oncol Rep. 2023 Sep;50(3). PMC10398027, F6
Possible Homo sapiens genes, matched automatically to the figure's text: EGF

Caption: Working model of Girdin for migration and angiogenesis in PaCa cells. (A) A working model of the involvement of Girdin in the migratory ability of PaCa and the inhibitory effect of SCU. Girdin, which binds to actin fibers, is likely activated through phosphorylation via the EGF signaling pathway and involved in the migration ability of PaCa. SCU suppressed the migration ability of PaCa by inhibiting the activation of Girdin through EGF signaling. (B) A working model for the involvement of Girdin in the angiogenic ability of PaCa. Girdin appears to enhance angiogenesis of human umbilical vein endothelial cells by enhancing transcription and secretion of VEGF-A. SCU, which inhibits the phosphorylation of Girdin, had no effects on the expression of VEGF-A. Therefore, Girdin was suggested to be involved in the expression of VEGF-A through a different pathway. PaCa, pancreatic cancer; SCU, scutellarin
